2,5-furandicarboxylic acid
Homo sapiens, Comparative Toxicogenomics Database, MeSH C551400

Effects on cell and tissue processes:
- [Air Pollutants affects regulation of metabolic process] which affects the abundance of 2,5-furandicarboxylic acid, in Serum, Feces (PMID 38123012)
